Cenobamate (JAN/USAN/INN)
KEGG drug D11150
Also called: Xcopri (TN)

Properties:
* Formula: C10H10ClN5O2
* Exact mass: 267.0523
* Mol weight: 267.67

Efficacy:
* Analgesic, Antiepileptic

Targets:
* GABR
* SCN1A
* SCN2A
* SCN3A
* SCN4A
* SCN5A
* SCN8A
* SCN9A
* SCN10A
* SCN11A

Pathways of the targets:
* Neuroactive ligand-receptor interaction (hsa04080)
* GABAergic synapse (hsa04727)

Metabolism:
* Enzyme: UGT2B7, CYP2E1, CYP2A6, CYP2B6; UGT2B4, CYP2C19, CYP3A4, CYP3A5

Class:
* Metabolizing enzyme substrate
* DG01638  CYP2A6 substrate
* DG02919  CYP2B6 substrate
* DG01639  CYP2C19 substrate
* DG02855  CYP2E1 substrate
* DG01633  CYP3A/CYP3A4 substrate
* DG02913  CYP3A4 substrate
* DG02925  CYP3A5 substrate
* DG02924  UGT substrate
* DG03189  UGT2B4 substrate
* DG03190  UGT2B7 substrate

Classification:
* Anatomical Therapeutic Chemical (ATC) classification > N NERVOUS SYSTEM > N03 ANTIEPILEPTICS > N03A ANTIEPILEPTICS > N03AX Other antiepileptics > N03AX25 Cenobamate
* USP drug classification > Anticonvulsants > Anticonvulsants, Other > Cenobamate
* Drug groups > Metabolizing enzyme substrate > DG01638  CYP2A6 substrate
* Drug groups > Metabolizing enzyme substrate > DG02919  CYP2B6 substrate
* Drug groups > Metabolizing enzyme substrate > DG01639  CYP2C19 substrate
* Drug groups > Metabolizing enzyme substrate > DG02855  CYP2E1 substrate
* Drug groups > Metabolizing enzyme substrate > DG01633  CYP3A/CYP3A4 substrate > DG02913  CYP3A4 substrate
* Drug groups > Metabolizing enzyme substrate > DG02925  CYP3A5 substrate
* Drug groups > Metabolizing enzyme substrate > DG02924  UGT substrate > DG03189  UGT2B4 substrate
* Drug groups > Metabolizing enzyme substrate > DG02924  UGT substrate > DG03190  UGT2B7 substrate
* Target-based classification of drugs > Ion channels > Ligand-gated ion channels > GABA (ionotropic) > GABR
* Target-based classification of drugs > Ion channels > Voltage-gated ion channels > Sodium channels > SCN1A
* Target-based classification of drugs > Ion channels > Voltage-gated ion channels > Sodium channels > SCN2A
* Target-based classification of drugs > Ion channels > Voltage-gated ion channels > Sodium channels > SCN3A
* Target-based classification of drugs > Ion channels > Voltage-gated ion channels > Sodium channels > SCN4A
* Target-based classification of drugs > Ion channels > Voltage-gated ion channels > Sodium channels > SCN5A
* Target-based classification of drugs > Ion channels > Voltage-gated ion channels > Sodium channels > SCN8A
* Target-based classification of drugs > Ion channels > Voltage-gated ion channels > Sodium channels > SCN9A
* Target-based classification of drugs > Ion channels > Voltage-gated ion channels > Sodium channels > SCN10A
* Target-based classification of drugs > Ion channels > Voltage-gated ion channels > Sodium channels > SCN11A
* New drug approvals in the USA [br08319.html] > New molecular entities and new therapeutic biological products
* New drug approvals in Europe [br08329.html] > European public assessment reports (EPAR) authorised medicine
* New drug approvals in the USA, Europe and Japan [br08328.html] > Approval dates by FDA, EMA and PMDA
* Drug metabolizing enzymes and transporters [br08309.html] > Drug metabolizing enzymes

Comment:
* Treatment of partial-onset seizures
* ATC code: N03AX25
* Product: D11150<US>

Cross-references:
* CAS: 913088-80-9
* PubChem: 376219074
